IL23R: innate immunity interactions
Curated in InnateDB. Organism: Homo sapiens.

- Complex of 3 interactors (physical association). solid phase assay, PMID 12023369
- IL12RB1 interacts with IL23R (physical association). anti tag coimmunoprecipitation, T cell, chronic lymphocytic leukemia cell, PMID 12023369; affinity chromatography technology, PMID 12023369
- IL23R interacts with Jak2 (physical association). anti tag coimmunoprecipitation, pro-B cell, peripheral blood, PMID 12023369
- IL23R interacts with Stat3 (physical association). anti tag coimmunoprecipitation, pro-B cell, peripheral blood, PMID 12023369